EC 2.7.1.158: inositol-pentakisphosphate 2-kinase (BRENDA) (part 1 of 2)
Reaction: ATP + 1D-myo-inositol 1,3,4,5,6-pentakisphosphate = ADP + 1D-myo-inositol hexakisphosphate
Class: Transferases > Transferring phosphorus-containing groups > Phosphotransferases with an alcohol group as acceptor
Synonyms: ASP1, AtIPK1, Gsl1p, inositol 1,3,4,5,6-pentakis phosphate 2-kinase, inositol 1,3,4,5,6-pentakisphosphate 2-kinase, inositol kinase, inositol polyphosphate kinase, inositol polyphosphate kinase-1, inositol polyphosphate kinase/phosphotransferase, inositol-1,3,4,5,6-pentakisphosphate 2-kinase, ins(1,3,4,5,6)P5 2-kinase, Ins5 2-kinase, InsP5 2-kinase, IP5 2-kinase, IP5K, Ipk1, Ipk1p, Plc1p, rIPK1, scIpk1, spIpk1-C, StITPK1, StITPKalpha, ZmIPK1, ZmIPK1A, ZmIPK1B
KEGG pathways: Inositol phosphate metabolism
MetaCyc pathways: 1D-myo-inositol hexakisphosphate biosynthesis I (from Ins(1,4,5)P3); 1D-myo-inositol hexakisphosphate biosynthesis II (mammalian); 1D-myo-inositol hexakisphosphate biosynthesis III (Spirodela polyrrhiza); 1D-myo-inositol hexakisphosphate biosynthesis IV (Dictyostelium); 1D-myo-inositol hexakisphosphate biosynthesis V (from Ins(1,3,4)P3); inositol diphosphates biosynthesis

Protein:
- Saccharomyces cerevisiae, Schizosaccharomyces pombe, Arabidopsis thaliana, Glycine max, Homo sapiens, Mus musculus, Rattus norvegicus [York 1999, Ongusaga 1998, Sweetman 2006, Phillippy 1994, Ives 2000, Verbsky 2002, Miller 2004, Verbsky 2005, Brehm 2007, Poehlmann 2010, Wundenberg 2014, Wang 2014, Gosein 2013b, Brehm 2013]
- cultivar Hale; Ricinus communis [Yu 2014]
- Ip6k1 (Q6PD10); Mus musculus [Chanduri 2016]
- IPK1 (Q93YN9); Arabidopsis thaliana [Gosein 2013a, Whitfield 2020, Whitfield 2018, Kuo 2018]
- IPK1 (Q93YN9) (ecotype Col-0); Arabidopsis thaliana [Kuo 2014]
- IPK1 (Q93YN9) (ecotype Columbia-0); Arabidopsis thaliana [Sun 2016]
- ipk1 (Q9USK0); Schizosaccharomyces pombe [Ives 2000, Sarmah 2009]
- ipka (A4H2J0); Solanum tuberosum [Caddick 2008]
- ipp2K (A4GWX8), ipk1B (A6YH13) (ipp2K (A4GWX8): Alignments of the leaf- and seed-derived cDNA sequences with ZmIPK1A define nine predicted exons and eight predicted introns in theZmIPK1 genomic sequence; ipk1B (A6YH13): contains a 31 bp deletion and a 7 bp polymorphism when compared to ZmIPK1A); Zea mays [Sun 2007]
- Ippk (Q5PXE9); Rattus norvegicus [Fujii 2005]
- Ippk (Q6P1C1); Mus musculus [Franco-Echevarria 2017a, Franco-Echevarria 2017b]
- IPPK (Q9H8X2); Homo sapiens [Looker 2018]
- J9VKS8 (Filobasidiella neoformans var. grubii, serotype A); Cryptococcus neoformans var. grubii, Cryptococcus neoformans var. grubii ATCC 208821, Cryptococcus neoformans var. grubii CBS 10515, Cryptococcus neoformans var. grubii FGSC 9487 [Oh 2017]
- LOC100807360 (I1JT87), U5TRK1 (LOC100807360 (I1JT87): var. Pusa 9712; U5TRK1: var. Pusa 9712); Glycine max [Basak 2020]
- U5TRK1 (cv. Pusa 9712, collected from the Division of Genetics, IARI, New Delhi); Glycine max [Basak 2017]

Natural substrates and products:
- StITPK1 displays inositol 3,4,5,6-tetrakisphosphate 1-kinase activity. The enzyme displays inositol 1,3,4,5,6-pentakisphosphate 1-phosphatase activity in the absence of a nucleotide acceptor and inositol 1,3,4,5,6-pentakisphosphate-ADP phosphotransferase activity in presence of physiological concentrations of ADP. Additionally, StITPK1 shows inositol phosphate-inositol phosphate phosphotransferase activity.; Solanum tuberosum [Caddick 2008]
- capable to catalyze the phosphorylation of myo-inositol 1,4,5,6-tetrakisphosphate (relative substrate specificity 76.8%), and myo-inositol 3,4,5,6-tetrakisphosphate (relative substrate specificity 32.6%); Zea mays [Sun 2007]
- loss of the 2-kinase is lethal; Mus musculus [Verbsky 2005]
- 1D-myo-inositol 1,3,4,5,6-pentakisphosphate + ATP => 1D-myo-inositol hexakisphosphate + ADP (intermediate in both lipid-dependent and lipid-independent phytic acid biosynthetic pathways; product: phytic acid, in higher plants, phytic acid can mediate abscisic acid-induced guard cell closure by inactivating plasma membrane inward K+ conductance. During this process, phytic acid appears to act as an endomembrane calcium-releasing signal.); Zea mays [Sun 2007]
- 1D-myo-inositol 1,4,6-trisphosphate + ATP -> 1D-myo-inositol 1,2,4,6-tetrakisphosphate + ADP (relative substrate specificity 93.9%); Zea mays [Sun 2007]
- ATP + 1D-myo-inositol 1,3,4,5,6-pentakisphosphate -> ADP + 1D-myo-inositol hexakisphosphate; Arabidopsis thaliana, Rattus norvegicus, Homo sapiens, Mus musculus, Mus musculus C57BL/6, Ricinus communis, Glycine max, Cryptococcus neoformans var. grubii, Cryptococcus neoformans var. grubii FGSC 9487, Cryptococcus neoformans var. grubii ATCC 208821, Cryptococcus neoformans var. grubii CBS 10515 [Sweetman 2006, Fujii 2005, Wundenberg 2014, Chanduri 2016, Wang 2014, Gosein 2013a, Gosein 2013b, Brehm 2013, Sun 2016, Kuo 2014, Yu 2014, Basak 2020, Looker 2018, Whitfield 2020, Basak 2017, Franco-Echevarria 2017a, Whitfield 2018, Oh 2017, Kuo 2018, Franco-Echevarria 2017b]
- ATP + 1D-myo-inositol 1,3,4,5,6-pentakisphosphate -> ADP + 1D-myo-inositol hexakisphosphate (cytoplasmic production of 1D-myo-inositol hexakisphosphate is sufficient for mediating the Gle1-mRNA export pathway); Saccharomyces cerevisiae [Miller 2004]
- ATP + 1D-myo-inositol 1,3,4,5,6-pentakisphosphate -> ADP + 1D-myo-inositol hexakisphosphate (it is suggested that the enzyme is necessary for yolk sac development or function. Loss of inositol 1,3,4,5,6-pentakisphosphate 2-kinase is lethal); Mus musculus [Verbsky 2005]
- ATP + 1D-myo-inositol 1,3,4,5,6-pentakisphosphate -> ADP + 1D-myo-inositol hexakisphosphate (rate-determining step in production of 1D-myo-inositol hexakisphosphate); Rattus norvegicus [Fujii 2005]
- ATP + 1D-myo-inositol 1,3,4,5,6-pentakisphosphate -> ADP + 1D-myo-inositol hexakisphosphate (the enzyme may be involved in both inositol hexakisphosphate formation in maturing seeds and ATP resynthesis in germinating seeds); Glycine max [Phillippy 1994]
- ATP + 1D-myo-inositol 1,3,4,5,6-pentakisphosphate -> ADP + 1D-myo-inositol hexakisphosphate (the predominant activity of StITPK1 is that of an InsP5-ADP phosphotransferase.); Solanum tuberosum [Caddick 2008]
- ATP + 1D-myo-inositol 1,3,4,5,6-pentakisphosphate -> ADP + 1D-myo-inositol hexakisphosphate (the product 1D-myo-inositol hexakisphosphate plays a role in messenger RNA export); Saccharomyces cerevisiae [York 1999]

Substrates and products:
- binding sites of ADP and IP6 are observed to be present side by side with few common interacting amino acid residues: R193, K171. The residues that are making interactions with ADP include W130, K171, R193, H197, K201, Q204, and N239, whereas the residues that are making interactions with IP6 include G17, E18, G19, A20, N22, L23, V24, R40, K43, R131, R169, K171, R193, R242, and S373; Glycine max [Basak 2020]
- mIP5 2-K active site and substrate recognition, overview. The adenine is strongly recognized through polar and hydrophobic interactions with both protein lobes and the hinge connecting them. In particular, it forms polar interactions with His14 and the backbones of Pro116 and Leu118. The ribose OHs interact with the C-lobe residues Glu136 and Arg209. The triphosphate moiety is tightly bound to the N-lobe of the enzyme through polar interactions and to the C-lobe through two magnesium ions. In particular, phosphate interaction with residue Arg-33, with a flexible loop (G-loop, residues Gly15-Ser20) and with an acidic residue (Asp437) through the magnesium ions, is conserved throughout the PK superfamily and is essential for nucleotide binding and kinase activity; Mus musculus [Franco-Echevarria 2017a]
- no activity with 1D-myo-inositol 1,3,4,5-tetrakisphosphate; Arabidopsis thaliana [Gosein 2013a]
- phosphotransfer from 2-FAM-InsP5 (2-O-(2-(5-fluoresceinylcarboxy)aminoethyl)-myo-inositol 1,3,4,5,6-pentakisphosphate) to ADP by AtIP5 2-K; Arabidopsis thaliana [Whitfield 2018]
- substrate binding structure, overview; Cryptococcus neoformans var. grubii, Cryptococcus neoformans var. grubii FGSC 9487, Cryptococcus neoformans var. grubii ATCC 208821, Cryptococcus neoformans var. grubii CBS 10515 [Oh 2017]
- the enzyme changes its kinase activity towards 1D-myo-inositol hexakisphosphate at a decreasing ATP/ADP ratio to an ADP phosphotransferase activity and dephosphorylate 1D-myo-inositol hexakisphosphate; Homo sapiens, Rattus norvegicus [Wundenberg 2014]
- with inositol tris/tetrakisphosphate kinase 1 (ITPK1, EC 2.7.1.134) and inositol pentakisphosphate 2-kinase (IPK1, EC 2.7.1.158) combined at a 1:20 ATP:ADP ratio, InsP6 is converted via Ins(1,3,4,5,6)P5 to Ins(3,4,5,6) P4 and/or Ins(1,4,5,6)P4 with concomitant generation of ATP; Arabidopsis thaliana [Whitfield 2020]
- ATP + 1D-myo-inositol 1,3,4,5,6-pentakisphosphate -> ADP + 1D-myo-inositol hexakisphosphate; Schizosaccharomyces pombe, Glycine max, Saccharomyces cerevisiae, Homo sapiens [Ongusaga 1998, Phillippy 1994, Ives 2000, Verbsky 2002]
- ATP + 1D-myo-inositol 1,3,4,5-tetrakisphosphate -> ADP + 1D-myo-inositol 1,3,4,5,6-pentakisphosphate; Schizosaccharomyces pombe [Ongusaga 1998]
- ATP + 1D-myo-inositol 1,3,4,6-tetrakisphosphate -> ?; Arabidopsis thaliana [Gosein 2013a]
- ATP + 1D-myo-inositol 1,4,5,6-tetrakisphosphate -> ?; Arabidopsis thaliana [Gosein 2013a]
- ATP + 1D-myo-inositol 1,4,5,6-tetrakisphosphate -> ADP + 1D-myo-inositol 1,3,4,5,6-pentakisphosphate; Schizosaccharomyces pombe, Glycine max, Zea mays [Ongusaga 1998, Phillippy 1994, Sun 2007]
- ATP + 1D-myo-inositol 1,4,5-trisphosphate -> ADP + 1D-myo-inositol 1,4,5,6-tetrakisphosphate + 1D-myo-inositol 1,3,4,5-tetrakisphosphate; Schizosaccharomyces pombe [Ongusaga 1998]
- ATP + 1D-myo-inositol 1,4,6-trisphosphate -> ADP + 1D-myo-inositol 1,4,5,6-tetrakisphosphate; Schizosaccharomyces pombe [Ongusaga 1998]
- ATP + 1D-myo-inositol 3,4,5,6-tetrakisphosphate -> ?; Arabidopsis thaliana [Gosein 2013a]
- ATP + 1D-myo-inositol 3,4,5,6-tetrakisphosphate -> ? (low activity); Arabidopsis thaliana [Gosein 2013b]
- ATP + 1D-myo-inositol 3,4,5,6-tetrakisphosphate -> ADP + 1D-myo-inositol 1,3,4,5,6-pentakisphosphate; Zea mays [Sun 2007]
- ATP + myo-inositol 1,3,4,5,6-pentakisphosphate -> ADP + myo-inositol hexakisphosphate; Zea mays [Sun 2007]
- ATP + myo-inositol 1,4,6-trisphosphate -> ADP + inositol 1,2,4,6-tetrakisphosphate; Zea mays [Sun 2007]

Cofactors:
- ATP; Zea mays, Solanum tuberosum, Glycine max, Homo sapiens, Arabidopsis thaliana, Mus musculus, Cryptococcus neoformans var. grubii [Sun 2007, Caddick 2008, Basak 2020, Looker 2018, Whitfield 2020, Basak 2017, Franco-Echevarria 2017a, Whitfield 2018, Oh 2017, Kuo 2018, Franco-Echevarria 2017b]

Metals and ions:
- Mg2+ (dependent on); Schizosaccharomyces pombe [Ongusaga 1998]
- Mg2+ (included in assay medium); Solanum tuberosum [Caddick 2008]
- Mg2+ (maximal activity at 4 mM); Glycine max [Phillippy 1994]
- Mg2+ (optimal concentration is 10 mM); Saccharomyces cerevisiae [Ives 2000]
- Mg2+ (required); Glycine max, Homo sapiens, Arabidopsis thaliana, Mus musculus [Basak 2020, Looker 2018, Whitfield 2020, Basak 2017, Franco-Echevarria 2017a, Whitfield 2018, Kuo 2018, Franco-Echevarria 2017b]
- Mg2+ (required, binding structure, overview); Cryptococcus neoformans var. grubii [Oh 2017]
- Zn2+ (mammalian IP5 2-Ks share a zinc-binding site with a distinct structure. Murine mIP5 2-K presents two zinc ions in its structure, one in the CIP-lobe (Zn1) and the other close to the hinge region (Zn2), binding structure, overview. The Zn1 site is formed by residues from two CIP lobe elements: Cys159, Cys162, and Cys181 from CIP-I and Cys291 from CIP-II. This site presents the typical zinc geometry and coordination. Zn1 is necessary for protein folding and stability); Mus musculus [Franco-Echevarria 2017a]

Activators (+):
- bovine serum albumin (0.0025%, increases activity of purified enzyme by 40%); Glycine max [Phillippy 1994]
- Triton X-100 (0.01%, increases activity); Glycine max [Phillippy 1994]
- Tween 20 (0.01%, increases activity); Glycine max [Phillippy 1994]

Inhibitors (-):
- high throughput screening of Arabidopsis thaliana inositol pentakisphosphate 2-kinase using an active site fluorescent probe, 2-FAM-InsP5 (2-O-(2-(5-fluoresceinylcarboxy)aminoethyl)-myo-inositol 1,3,4,5,6-pentakisphosphate (triethylammonium salt)), molecular docking calculations, overview; Arabidopsis thaliana [Whitfield 2018]
- (NH4)2SO4 (slightly inhibitory); Glycine max [Phillippy 1994]
- 1D-myo-inositol 1,4,6-trisphosphate (IC50: about 0.0007 mM. Potently reduces conversion of 1D-myo-inositol 1,4,5-trisphosphate to 1D-myo-inositol 1,4,5,6-tetrakisphosphate + 1D-myo-inositol 1,3,4,5-tetrakisphosphate); Schizosaccharomyces pombe [Ongusaga 1998]
- 5,6,7,8,4'-pentahydroxyflavone; Arabidopsis thaliana [Whitfield 2018]
- Ca2+ (20 mM, complete inhibition); Glycine max [Phillippy 1994]
- chaetochromin; Arabidopsis thaliana [Whitfield 2018]
- KCl (0.2 M, 50% inhibition); Schizosaccharomyces pombe [Ongusaga 1998]
- KCl (strongly inhibitory at 200 mM); Glycine max [Phillippy 1994]
- N2-(m-trifluoromethylbenzyl),N6-(p-nitrobenzyl)purine (selective inhibitor); Homo sapiens, Rattus norvegicus [Wundenberg 2014]
- purpurogallin (determination of ternary structure of AtIP5 2-K with purpurogallin and ADP, overview); Arabidopsis thaliana [Whitfield 2018]

IC50:
- 0.0007 mM for 1D-myo-inositol 1,4,6-trisphosphate (IC50: about 0.0007 mM. Potently reduces conversion of 1D-myo-inositol 1,4,5-trisphosphate to 1D-myo-inositol 1,4,5,6-tetrakisphosphate + 1D-myo-inositol 1,3,4,5-tetrakisphosphate); Schizosaccharomyces pombe [Ongusaga 1998]

KM:
- 0.0004 mM for 1D-myo-inositol 1,3,4,5,6-pentakisphosphate; Homo sapiens [Verbsky 2002]
- 0.00055 mM for 1D-myo-inositol 1,4,5-triphosphate (about, cosubstrate: ATP); Schizosaccharomyces pombe [Ongusaga 1998]
- 0.000644 mM for 1D-myo-inositol 1,3,4,5,6-pentakisphosphate; Saccharomyces cerevisiae [Ives 2000]
- 0.0023 mM for 1D-myo-inositol 1,3,4,5,6-pentakisphosphate; Glycine max [Phillippy 1994]
- 0.0084 mM for ATP; Glycine max [Phillippy 1994]
- 0.0093 mM for ATP; Schizosaccharomyces pombe [Ives 2000]
- 0.021 mM for ATP; Homo sapiens [Verbsky 2002]
- 0.022 mM for 1D-myo-inositol 1,3,4,5,6-pentakisphosphate (30°C, pH 7.5); Arabidopsis thaliana [Sweetman 2006]
- 0.022 mM for 1D-myo-inositol 1,3,4,5,6-pentakisphosphate (at 0.4 mM ATP); Arabidopsis thaliana [Sweetman 2006]
- 0.03372 mM for 1D-myo-inositol 1,3,4,5,6-pentakisphosphate (mutant enzyme N238A, at pH 7.5 and 25°C); Arabidopsis thaliana [Gosein 2013a]
- 0.03979 mM for 1D-myo-inositol 1,3,4,5,6-pentakisphosphate (mutant enzyme K200A, at pH 7.5 and 25°C); Arabidopsis thaliana [Gosein 2013a]
- 0.04348 mM for 1D-myo-inositol 1,3,4,5,6-pentakisphosphate (mutant enzyme H196A, at pH 7.5 and 25°C); Arabidopsis thaliana [Gosein 2013a]
- 0.04453 mM for 1D-myo-inositol 1,3,4,5,6-pentakisphosphate (mutant enzyme E82C/S142C, at pH 7.5 and 25°C); Arabidopsis thaliana [Gosein 2013b]
- 0.04754 mM for 1D-myo-inositol 3,4,5,6-tetrakisphosphate (wild type enzyme, at pH 7.5 and 25°C); Arabidopsis thaliana [Gosein 2013a, Gosein 2013b]
- 0.0548 mM for 1D-myo-inositol 1,3,4,5,6-pentakisphosphate (mutant enzyme R45A, at pH 7.5 and 25°C); Arabidopsis thaliana [Gosein 2013a]
- 0.05599 mM for 1D-myo-inositol 1,4,5,6-tetrakisphosphate (wild type enzyme, at pH 7.5 and 25°C); Arabidopsis thaliana [Gosein 2013a]
- 0.05935 mM for 1D-myo-inositol 1,3,4,5,6-pentakisphosphate (mutant enzyme R192A, at pH 7.5 and 25°C); Arabidopsis thaliana [Gosein 2013a]
- 0.06227 mM for 1D-myo-inositol 1,3,4,5,6-pentakisphosphate (mutant enzyme R415A, at pH 7.5 and 25°C); Arabidopsis thaliana [Gosein 2013a]
- 0.0628 mM for 1D-myo-inositol 1,3,4,5,6-pentakisphosphate; Schizosaccharomyces pombe [Ives 2000]
- 0.0628 mM for ATP; Saccharomyces cerevisiae [Ives 2000]
- 0.06305 mM for 1D-myo-inositol 1,3,4,5,6-pentakisphosphate (wild type enzyme, at pH 7.5 and 25°C); Arabidopsis thaliana [Gosein 2013a, Gosein 2013b]
- 0.06681 mM for 1D-myo-inositol 1,3,4,6-tetrakisphosphate (wild type enzyme, at pH 7.5 and 25°C); Arabidopsis thaliana [Gosein 2013a]
- 0.07 mM for ATP (about, cosubstrate: 1D-myo-inositol 1,4,5-triphosphate); Schizosaccharomyces pombe [Ongusaga 1998]
- 0.07686 mM for 1D-myo-inositol 1,3,4,5,6-pentakisphosphate (mutant enzyme Y419A, at pH 7.5 and 25°C); Arabidopsis thaliana [Gosein 2013a]
- 0.07917 mM for 1D-myo-inositol 3,4,5,6-tetrakisphosphate (mutant enzyme E82C/S142C, at pH 7.5 and 25°C); Arabidopsis thaliana [Gosein 2013b]
- 0.0833 mM for 1D-myo-inositol 1,3,4,5,6-pentakisphosphate (mutant enzyme N239A, at pH 7.5 and 25°C); Arabidopsis thaliana [Gosein 2013a]
- 0.119 mM for 1D-myo-inositol 1,3,4,5,6-pentakisphosphate; Zea mays [Sun 2007]
- 0.119 mM for 1D-myo-inositol 1,3,4,5,6-pentakisphosphate (400 microM of substrate ATP is used); Zea mays [Sun 2007]
- 0.119 mM for myo-inositol 1,3,4,5,6-pentakisphosphate; Zea mays [Sun 2007]
- 0.176 mM for 1D-myo-inositol 1,3,4,5,6-pentakisphosphate (at 0.0004 mM ATP); Arabidopsis thaliana [Sweetman 2006]
- 0.4 mM for ATP (30°C, pH 7.5); Arabidopsis thaliana [Sweetman 2006]

kcat:
- 0.105 s-1 for 1D-myo-inositol 3,4,5,6-tetrakisphosphate (wild type enzyme, at pH 7.5 and 25°C); Arabidopsis thaliana [Gosein 2013a, Gosein 2013b]
- 0.11 s-1 for 1D-myo-inositol 1,4,5,6-tetrakisphosphate (wild type enzyme, at pH 7.5 and 25°C); Arabidopsis thaliana [Gosein 2013a]
- 0.246 s-1 for 1D-myo-inositol 1,3,4,5,6-pentakisphosphate (mutant enzyme N238A, at pH 7.5 and 25°C); Arabidopsis thaliana [Gosein 2013a]
- 0.265 s-1 for 1D-myo-inositol 1,3,4,5,6-pentakisphosphate (mutant enzyme N239A, at pH 7.5 and 25°C); Arabidopsis thaliana [Gosein 2013a]
- 0.279 s-1 for 1D-myo-inositol 1,3,4,5,6-pentakisphosphate (mutant enzyme K200A, at pH 7.5 and 25°C); Arabidopsis thaliana [Gosein 2013a]
- 0.367 s-1 for 1D-myo-inositol 1,3,4,5,6-pentakisphosphate (mutant enzyme R192A, at pH 7.5 and 25°C); Arabidopsis thaliana [Gosein 2013a]
- 0.453 s-1 for 1D-myo-inositol 1,3,4,5,6-pentakisphosphate (mutant enzyme R45A, at pH 7.5 and 25°C); Arabidopsis thaliana [Gosein 2013a]
- 0.4581 s-1 for 1D-myo-inositol 1,3,4,6-tetrakisphosphate (wild type enzyme, at pH 7.5 and 25°C); Arabidopsis thaliana [Gosein 2013a]
- 0.549 s-1 for 1D-myo-inositol 3,4,5,6-tetrakisphosphate (mutant enzyme E82C/S142C, at pH 7.5 and 25°C); Arabidopsis thaliana [Gosein 2013b]
- 0.569 s-1 for 1D-myo-inositol 1,3,4,5,6-pentakisphosphate (mutant enzyme H196A, at pH 7.5 and 25°C); Arabidopsis thaliana [Gosein 2013a]
- 0.645 s-1 for 1D-myo-inositol 1,3,4,5,6-pentakisphosphate (mutant enzyme R415A, at pH 7.5 and 25°C); Arabidopsis thaliana [Gosein 2013a]
- 0.694 s-1 for 1D-myo-inositol 1,3,4,5,6-pentakisphosphate (mutant enzyme Y419A, at pH 7.5 and 25°C); Arabidopsis thaliana [Gosein 2013a]
- 0.734 s-1 for 1D-myo-inositol 1,3,4,5,6-pentakisphosphate (wild type enzyme, at pH 7.5 and 25°C); Arabidopsis thaliana [Gosein 2013a, Gosein 2013b]
- 0.736 s-1 for 1D-myo-inositol 1,3,4,5,6-pentakisphosphate (mutant enzyme E82C/S142C, at pH 7.5 and 25°C); Arabidopsis thaliana [Gosein 2013b]

kcat/KM:
- 11.7 mM-1 s-1 for 1D-myo-inositol 1,3,4,5,6-pentakisphosphate (wild type enzyme, at pH 7.5 and 25°C); Arabidopsis thaliana [Gosein 2013b]
- 16.5 mM-1 s-1 for 1D-myo-inositol 1,3,4,5,6-pentakisphosphate (mutant enzyme E82C/S142C, at pH 7.5 and 25°C); Arabidopsis thaliana [Gosein 2013b]
- 2.2 mM-1 s-1 for 1D-myo-inositol 3,4,5,6-tetrakisphosphate (wild type enzyme, at pH 7.5 and 25°C); Arabidopsis thaliana [Gosein 2013b]
- 6.8 mM-1 s-1 for 1D-myo-inositol 3,4,5,6-tetrakisphosphate (mutant enzyme E82C/S142C, at pH 7.5 and 25°C); Arabidopsis thaliana [Gosein 2013b]

Specific activity:
- 0.031 µmol/min/mg; Homo sapiens [Verbsky 2002]
- 0.625 µmol/min/mg; Zea mays [Sun 2007]

Function:
- molecular docking study; Glycine max [Basak 2020]
- overall structure analysis of enzyme CnIpk1, conformational state and changes, overview; Cryptococcus neoformans var. grubii [Oh 2017]
- three-dimensional homolgy modelling, GmIPK1 protein model (PMD ID PM0079931), using Arabidopsis thaliana enzyme structure (PDB ID 4AQK) as template, structure-function relationship of GmIPK1, molecular dynamics simulations and molecular docking study, overview; Glycine max [Basak 2020]
- evolution (differential spatial and temporal expression profiling of gene GmIpk1 and its two homologues Glyma06g03310 and Glyma04g03310 in Glycine max); Glycine max [Basak 2020]
- evolution (most residues involved in substrate binding and catalysis are conserved between mammal and plant IP5 2-Ks, but some differences in the inositide P1 and P3 coordination are observed. InmIP5 2-K, additional interactions with P1 are produced through the side chain of Lys173, a residue non-conserved with the plant IP5 2-Ks but absolutely conserved in mammal enzymes, whereas conservative substitutions can be observed in other vertebrates); Mus musculus [Franco-Echevarria 2017a]
- evolution (the amino acid sequence of GmIPK1 shows much similarity with that of Phaseolus vulgaris and Cicer arietinum. It also shows the presence of the characteristic Ins_P5_2-kinase domain required for catalytic activity); Glycine max [Basak 2017]
- malfunction (a functional Asp1 kinase domain abolishes invasive growth which is monopolar); Schizosaccharomyces pombe [Poehlmann 2010]
- malfunction (a loss-of-function mutant exhibits disturbed phosphate homeostasis and overaccumulated phosphate as a consequence of increased phosphate uptake activity and root-to-shoot phosphate translocation. The mutant also shows a phosphate deficiency-like root system architecture with reduced primary root and enhanced lateral root growth); Arabidopsis thaliana [Kuo 2014]
- malfunction (a mutant of inositol pentakisphosphate 2-kinase displays hypersensitivity to arsenate stress and less arsenate uptake when compared to the wild type enzyme); Arabidopsis thaliana [Sun 2016]
- malfunction (cells lacking the enzyme display defects in dynein-dependent trafficking pathways including endosomal sorting, vesicle movement and Golgi maintenance); Mus musculus [Chanduri 2016]
- malfunction (disruption of inositol pentakisphosphate 2-kinase profoundly influences cellular processes); Arabidopsis thaliana [Whitfield 2018]
- malfunction (in contrast to wild-type IPK1, which is able to restore the phosphate content of the ipk1-1 mutant to wild-type level, both kinase-inactive IPK1 forms fail to complement excessive phosphate accumulation and PSR gene activation in ipk1-1. Although both ipk1-1 and itpk1 mutants exhibit decreased levels of InsP6 (phytate) and diphosphoinositol pentakisphosphate (PP-InsP5; InsP7), disruption of another ITPK family enzyme, ITPK4, which correspondingly causes depletion of InsP6 and InsP7, does not display similar phosphate-related phenotypes, which precludes these InsP species from being effectors. Notably, the level of D/L-Ins(3,4,5,6)P4 is concurrently elevated in both ipk1-1 and itpk1 mutants, which demonstrates a specific correlation with the misregulated phosphate phenotypes. The level of D/L-Ins(3,4,5,6)P4 is not responsive to phosphate starvation that instead manifests a shoot-specific increase in the InsP7 level. Misregulation of phosphate homeostasis in ipk1-1 is not caused by defective InsP6-mediated mRNA export. Neither of the kinase-inactive IPK1 mutants K168A and D368A complement the PSR-like RSA phenotypes (i.e. reduced primary root and enhanced lateral root growth) of ipk1-1 mutant. In addition to the decreased InsP6 level, levels of InsP7 and InsP8 are also reduced in ipk1-1 mutants); Arabidopsis thaliana [Kuo 2018]
- malfunction (urine inositol pentakisphosphate 2-kinase and changes in kidney structure in early diabetic kidney disease in type 1 diabetes. A higher prevalence of detectable urinary inositol 1,3,4,5,6-pentakisphosphate 2-kinase (IPP2K) in type 1 diabetes correlates with early renal function decline. Proximal tubule cells from people with type 1 diabetes and diabetic kidney disease (DKD) express more IPP2K compared with controls. Demographics and clinical characteristics by tertile of baseline urine inositol 1,3,4,5,6-pentakisphosphate 2-kinase/creatinine (IPP2K/Cr), overview); Homo sapiens [Looker 2018]
- metabolism (IPK1 is the terminal enzyme in phytic acid biosynthesis); Glycine max [Basak 2017]
- metabolism (genetic dissection of the roles for InsP and PP-InsP biosynthesis enzymes in regulation of phosphate homeostasis, overview); Arabidopsis thaliana [Kuo 2018]
- metabolism (inositol 1,3,4,5,6-pentakisphosphate 2-kinase catalyzes the terminal step in the phytic acid biosynthetic pathway); Glycine max [Basak 2020]
- metabolism (inositol tris/tetrakisphosphate kinase 1 (ITPK1, EC 2.7.1.134) and inositol pentakisphosphate 2-kinase (IPK1, EC 2.7.1.158) comprise a reversible metabolic cassette converting Ins(3,4,5,6)P4 into 5-InsP7 and back in a nucleotide-dependent manner. Ability of Arabidopsis inositol tris/tetrakisphosphate kinase 1 to discriminate between symmetric and enantiomeric substrates in the production of diverse symmetric and asymmetric myo-inositol phosphate and diphospho-myo-inositol phosphate (inositol diphosphate) products); Arabidopsis thaliana [Whitfield 2020]
- metabolism (nositol 1,3,4,5,6-pentakisphosphate 2-kinase catalyzes the terminal step in the phytic acid biosynthetic pathway); Glycine max [Basak 2020]
- physiological function (Asp1 kinase activity regulates cell-cell adhesion and increases resistance towards thiabendazole. The Asp1 kinase activity encoded by the N-terminal part of the protein is regulated negatively by the C-terminal domain of Asp1. Asp1 is a key regulator of the morphological switch via the cAMP protein kinase A); Schizosaccharomyces pombe [Poehlmann 2010]
- physiological function (GmIPK1 plays a significant role in phytate synthesis); Glycine max [Basak 2020]
- physiological function (association of urine inositol 1,3,4,5,6-pentakisphosphate 2-kinase (IPP2K) with the presence and progression of diabetic kidney disease (DKD) lesions. Inositol 6-phosphate is a key intracellular signaling molecule with roles in mRNA editing and chromatin remodeling); Homo sapiens [Looker 2018]
- physiological function (inositol 1,3,4,5,6-pentakisphosphate 2-kinase (IP5 2-K) phosphorylates inositol pentakisphosphate (IP5) to produce inositol 1,2,3,4,5,6-hexakisphosphate (IP6), from ATP); Mus musculus [Franco-Echevarria 2017b]
- physiological function (inositol pentakisphosphate 2-kinase catalyzes the phosphorylation of the axial 2-OH of myo-inositol 1,3,4,5,6-pentakisphosphate for de novo synthesis of myo-inositol hexakisphosphate); Arabidopsis thaliana [Whitfield 2018]
- physiological function (knock-out mutant cells are defective in nuclear mRNA export, cell morphology, polarized growth, and cell separation); Schizosaccharomyces pombe [Sarmah 2009]
- physiological function (the enzyme activity is required for cytoplasmic dynein transport); Mus musculus [Chanduri 2016]
- physiological function (the enzyme has important roles in growth and phosphate homeostasis); Arabidopsis thaliana [Kuo 2014]
- physiological function (the kinase activity of inositol pentakisphosphate 2-kinase (IPK1) is required for phytate (inositol hexakisphosphate, InsP6) synthesis, and is indispensable for maintaining phosphate homeostasis under phosphate-replete conditions. Inositol 1,3,4-trisphosphate 5/6-kinase 1 (ITPK1) plays an equivalent role. In addition to regulating the phosphate content, the kinase activity of IPK1 is also required for root system architecture); Arabidopsis thaliana [Kuo 2018]

References:
[York 1999] York, J.D.; Odom, A.R.; Murphy, R.; Ives, E.B.; Wente, S.R. A phospholipase C-dependent inositol polyphosphate kinase pathway required for efficient messenger RNA export (1999), Science, 285, 96-100.
[Ongusaga 1998] Ongusaga, P.P.; Hughes, P.J.; Davey, J.; Michell, R.H. Inositol hexakisphosphate in Schizosaccharomyces pombe: synthesis from Ins(1,4,5)P3 and osmotic regulation (1998), Biochem. J., 335, 671-679.
[Sweetman 2006] Sweetman, D.; Johnson, S.; Caddick, S.E.; Hanke, D.E.; Brearley, C.A. Characterization of an Arabidopsis inositol 1,3,4,5,6-pentakisphosphate 2-kinase (AtIPK1) (2006), Biochem. J., 394, 95-103.
[Phillippy 1994] Phillippy, B.Q.; Ullah, A.H.J.; Ehrlich, K.C. Purification and some properties of inositol 1,3,4,5,6-pentakis phosphate 2-kinase from immature soybean seeds (1994), J. Biol. Chem., 269, 28393-28399.
[Ives 2000] Ives, E.B.; Nichols, J.; Wente, S.R.; York, J.D. Biochemical and functional characterization of inositol 1,3,4,5,6-pentakisphosphate 2-kinases (2000), J. Biol. Chem., 275, 36575-36583.
[Verbsky 2002] Verbsky, J.W.; Wilson, M.P.; Kisseleva, M.V.; Majerus, P.W.; Wente, S.R. The synthesis of inositol hexakisphosphate. Characterization of human inositol 1,3,4,5,6-pentakisphosphate 2-kinase (2002), J. Biol. Chem., 277, 31857-31862.
[Miller 2004] Miller, A.L.; Suntharalingam, N.; et al. Cytoplasmic inositol hexakisphosphate production is sufficient for mediating the Gle1-mRNA export pathway (2004), J. Biol. Chem., 279, 51022-51032.
[Fujii 2005] Fujii, M.; York, J.D. A role for rat inositol polyphosphate kinases rIPK2 and rIPK1 in inositol pentakisphosphate and inositol hexakisphosphate production in rat-1 cells (2005), J. Biol. Chem., 280, 1156-1164.
[Verbsky 2005] Verbsky, J.; Lavine, K.; Majerus, P.W. Disruption of the mouse inositol 1,3,4,5,6-pentakisphosphate 2-kinase gene, associated lethality, and tissue distribution of 2-kinase expression (2005), Proc. Natl. Acad. Sci. USA, 102, 8448-8453.
[Brehm 2007] Brehm, M.A.; Schenk, T.M.; Zhou, X.; Fanick, W.; Lin, H.; Windhorst, S.; Nalaskowski, M.M.; Kobras, M.; Shears, S.B.; Mayr, G.W. Intracellular localization of human inositol 1,3,4,5,6-pentakisphosphate 2-kinase (2007), Biochem. J., 408, 335-345.
[Sun 2007] Sun, Y.; Thompson, M.; Lin, G.; Butler, H.; Gao, Z.; Thornburgh, S.; Yau, K.; Smith, D.A.; Shukla, V.K. Inositol 1,3,4,5,6-pentakisphosphate 2-kinase from maize: molecular and biochemical characterization (2007), Plant Physiol., 144, 1278-1291.
[Caddick 2008] Caddick, S.E.; Harrison, C.J.; Stavridou, I.; Mitchell, J.L.; Hemmings, A.M.; Brearley, C.A. A Solanum tuberosum inositol phosphate kinase (StITPK1) displaying inositol phosphate-inositol phosphate and inositol phosphate-ADP phosphotransferase activities (2008), FEBS Lett., 582, 1731-1737.
[Sarmah 2009] Sarmah, B.; Wente, S.R. Dual functions for the Schizosaccharomyces pombe inositol kinase Ipk1 in nuclear mRNA export and polarized cell growth (2009), Eukaryot. Cell, 8, 134-146.
[Poehlmann 2010] Poehlmann, J.; Fleig, U. Asp1, a conserved 1/3 inositol polyphosphate kinase, regulates the dimorphic switch in Schizosaccharomyces pombe (2010), Mol. Cell. Biol., 30, 4535-4547.
[Wundenberg 2014] Wundenberg, T.; Grabinski, N.; Lin, H.; Mayr, G.W. Discovery of InsP6-kinases as InsP6-dephosphorylating enzymes provides a new mechanism of cytosolic InsP6 degradation driven by the cellular ATP/ADP ratio (2014), Biochem. J., 462, 173-184.
[Chanduri 2016] Chanduri, M.; Rai, A.; Malla, A.B.; Wu, M.; Fiedler, D.; Mallik, R.; Bhandari, R. Inositol hexakisphosphate kinase 1 (IP6K1) activity is required for cytoplasmic dynein-driven transport (2016), Biochem. J., 473, 3031-3047.
[Wang 2014] Wang, H.; Godage, H.Y.; Riley, A.M.; Weaver, J.D.; Shears, S.B.; Potter, B.V. Synthetic inositol phosphate analogs reveal that PPIP5K2 has a surface-mounted substrate capture site that is a target for drug discovery (2014), Chem. Biol., 21, 689-699.
[Gosein 2013a] Gosein, V.; Miller, G.J. Roles of phosphate recognition in inositol 1,3,4,5,6-pentakisphosphate 2-kinase (IPK1) substrate binding and activation (2013), J. Biol. Chem., 288, 26908-26913.
[Gosein 2013b] Gosein, V.; Miller, G.J. Conformational stability of inositol 1,3,4,5,6-pentakisphosphate 2-kinase (IPK1) dictates its substrate selectivity (2013), J. Biol. Chem., 288, 36788-36795.
[Brehm 2013] Brehm, M.; Wundenberg, T.; Williams, J.; Mayr, G.; Shears, S. A non-catalytic role for inositol 1,3,4,5,6-pentakisphosphate 2-kinase in the synthesis of ribosomal RNA (2013), J. Cell Sci., 126, 437-444.
[Sun 2016] Sun, Y.Y.; Xu, W.Z.; Wu, L.; Wang, R.Z.; He, Z.Y.; Ma, M. An Arabidopsis mutant of inositol pentakisphosphate 2-kinase AtIPK1 displays reduced arsenate tolerance (2016), Plant Cell Environ., 39, 416-426.
[Kuo 2014] Kuo, H.F.; Chang, T.Y.; Chiang, S.F.; Wang, W.D.; Charng, Y.Y.; Chiou, T.J. Arabidopsis inositol pentakisphosphate 2-kinase, AtIPK1, is required for growth and modulates phosphate homeostasis at the transcriptional level (2014), Plant J., 80, 503-515.
[Yu 2014] Yu, J.; Saiardi, A.; Greenwood, J.S.; Bewley, J.D. Molecular and biochemical identification of inositol 1,3,4,5,6-pentakisphosphate 2-kinase encoding mRNA variants in castor bean (Ricinus communis L.) seeds (2014), Planta, 239, 965-977.
[Basak 2020] Basak, N.; Krishnan, V.; Pandey, V.; Punjabi, M.; Hada, A.; Marathe, A.; Jolly, M.; Palaka, B.K.; Ampasala, D.R.; Sachdev, A. Expression profiling and in silico homology modeling of inositol pentakisphosphate 2-kinase, a potential candidate gene for low phytate trait in soybean (2020), 3 Biotech, 10, 268 .
[Looker 2018] Looker, H.C.; Merchant, M.L.; Rane, M.J.; Nelson, R.G.; Kimmel, P.L.; Rovin, B.H.; Klein, J.B.; Mauer, M.; Mauer, M. Urine inositol pentakisphosphate 2-kinase and changes in kidney structure in early diabetic kidney disease in type 1 diabetes (2018), Am. J. Physiol. Renal Physiol., 315, F1484-F1492 .
[Whitfield 2020] Whitfield, H.; White, G.; Sprigg, C.; Riley, A.M.; Potter, B.V.L.; Hemmings, A.M.; Brearley, C.A. An ATP-responsive metabolic cassette comprised of inositol tris/tetrakisphosphate kinase 1 (ITPK1) and inositol pentakisphosphate 2-kinase (IPK1) buffers diphosphosphoinositol phosphate levels (2020), Biochem. J., 477, 2621-2638 .
[Basak 2017] Basak, N.; Krishnan, V.; Pandey, V.; Punjabi, M.; Hada, A.; Marathe, A.; Jolly, M.; Sachdev, A. Molecular characterization of inositol pentakisphosphate 2-kinase (GmlPk1) from soybean and its expression pattern in the developing seeds (2017), Indian J. Genet. Plant Breed., 77, 371-378 .
[Franco-Echevarria 2017a] Franco-Echevarria, E.; Sanz-Aparicio, J.; Brearley, C.A.; Gonzalez-Rubio, J.M.; Gonzalez, B. The crystal structure of mammalian inositol 1,3,4,5,6-pentakisphosphate 2-kinase reveals a new zinc-binding site and key features for protein function (2017), J. Biol. Chem., 292, 10534-10548 .
[Whitfield 2018] Whitfield, H.; Gilmartin, M.; Baker, K.; Riley, A.M.; Godage, H.Y.; Potter, B.V.L.; Hemmings, A.M.; Brearley, C.A. A fluorescent probe identifies active site ligands of inositol pentakisphosphate 2-kinase (2018), J. Med. Chem., 61, 8838-8846 .
[Oh 2017] Oh, J.; Lee, D.G.; Bahn, Y.S.; Rhee, S. Crystal structure of inositol 1,3,4,5,6-pentakisphosphate 2-kinase from Cryptococcus neoformans (2017), J. Struct. Biol., 200, 118-123 .
[Kuo 2018] Kuo, H.; Hsu, Y.; Lin, W.; Chen, K.; Munnik, T.; Brearley, C.; Chiou, T. Arabidopsis inositol phosphate kinases IPK1 and ITPK1 constitute a metabolic pathway in maintaining phosphate homeostasis (2018), Plant J., 95, 613-630 .
[Franco-Echevarria 2017b] Franco-Echevarria, E.; Sanz-Aparicio, J.; Troffer-Charlier, N.; Poterszman, A.; Gonzalez, B. Crystallization and preliminary X-ray diffraction analysis of a mammal inositol 1,3,4,5,6-pentakisphosphate 2-kinase (2017), Protein J., 36, 240-248 .